Organism: Homo sapiens
Source: CollecTRI2
Regulator class: DNA-binding transcription factor
Content: signed links from curated resources and from text mining of abstracts (ExTRI2); counts in brackets are statements of an increase or a decrease

Repressed targets (5):
- CHRNA4 (cholinergic receptor nicotinic alpha 4 subunit): ExTRI2; PMID 17075071
- GDF5 (growth differentiation factor 5): ExTRI2 (0 up, 2 down); PMID 26483211
- HELT (helt bHLH transcription factor): NTNU Curated; PMID 17075071
- MUSK (muscle associated receptor tyrosine kinase): ExTRI2; PMID 17075071
- MYOG (myogenin): ExTRI2, SIGNOR (0 up, 9 down); PMID 17075071, 26483211, 17873280, 29671242

Regulator: DACH2 (dachshund family transcription factor 2)
